Pathway figure: Schematic signaling pathway of TLR7 and 9
Paper: A Role of Intracellular Toll-Like Receptors (3, 7, and 9) in Response to Mycobacterium tuberculosis and Co-Infection with HIV. Huy Nguyen, et al. Int J Mol Sci. 2020 Sep;21(17):6148. PMC7503332, F2
Candidate Homo sapiens genes, from OCR of the figure and alias matching: TLR9, TLR7, MYD88, IRAK4, IRAK1, IRF7

Caption: A schematic signaling pathway of TLR7 and 9. Plasmacytoid dendritic cells abundantly express TLR7 and TLR9 on their endosomal membranes, TLR7 and TLR9 are responsible for recognizing ssRNA and unmethylated CpG region of DNA. Once activated, TLR7 and TLR9 recruit adaptor protein MyD88, which subsequently forms a complex with IRAK4, TRAF6, IRAK1, and IRAF7. This complex can activate NF-kB and phosphorylate IRF7. Then, the activated NF-kB and phosphorylated IRF7 are translocated into the nucleus, where they induce the gene expression of pro-inflammatory cytokines and type I IFNs.
